Regulator: WNT1
Type: protein
Organism: Homo sapiens
Identifier: P04628
Protein name: Proto-oncogene Wnt-1

Targets:
1. WNT1 up-regulates CTNNB1 (indirect). PMID 11149923
2. WNT1 up-regulates the activity of MYF5 (indirect). PMID 9753670, PMID 22944199
3. WNT1 up-regulates the activity of PRKACA (indirect). PMID 21902831
4. WNT1 up-regulates the activity of FZD1 by binding. PMID 22944199, PMID 15578921, PMID 16936075
5. WNT1 up-regulates the activity of FZD3 by binding. PMID 15578921
6. WNT1 up-regulates the activity of FZD6 by binding. PMID 22944199
7. WNT1 up-regulates FZD8 by binding. PMID 11448771
8. WNT1 up-regulates the activity of Frizzled (protein family) by binding. PMID 18697834, PMID 16936075
9. WNT1 up-regulates the activity of LRP5 by binding. PMID 21078818, PMID 15578921
10. WNT1 up-regulates the activity of LRP6 by binding. PMID 21078818
11. WNT1 up-regulates RYK by binding. PMID 15454084